Organism: Homo sapiens

## Subunits
Histone chaperone ASF1A (ASF1A, UniProt Q9Y294). Histone chaperone that facilitates histone deposition and histone exchange and removal during nucleosome assembly and disassembly. Cooperates with chromatin assembly factor 1 (CAF-1) to promote replication-dependent chromatin assembly and with HIRA to promote replication-independent chromatin assembly. Required for the formation of senescence-associated heterochromatin foci (SAHF) and efficient senescence-associated cell cycle exit.
Histone chaperone ASF1B (ASF1B, UniProt Q9NVP2). Histone chaperone that facilitates histone deposition and histone exchange and removal during nucleosome assembly and disassembly. Cooperates with chromatin assembly factor 1 (CAF-1) to promote replication-dependent chromatin assembly. Does not participate in replication-independent nucleosome deposition which is mediated by ASF1A and HIRA. Required for spermatogenesis.
Chromatin assembly factor 1 subunit B (CHAF1B, UniProt Q13112). Complex that is thought to mediate chromatin assembly in DNA replication and DNA repair. Assembles histone octamers onto replicating DNA in vitro. CAF-1 performs the first step of the nucleosome assembly process, bringing newly synthesized histones H3 and H4 to replicating DNA; histones H2A/H2B can bind to this chromatin precursor subsequent to DNA replication to complete the histone octamer.
Serine/threonine-protein kinase Chk2 (CHEK2, UniProt O96017), EC 2.7.11.1. Regulates cell cycle checkpoints and apoptosis in response to DNA damage, particularly to DNA double-strand breaks. Inhibits CDC25C phosphatase by phosphorylation on 'Ser-216', preventing the entry into mitosis. May also play a role in meiosis. Regulates the TP53 tumor suppressor through phosphorylation at 'Thr-18' and 'Ser-20'
Histone H3.1 (HIST1H3A, UniProt P68431). Core component of nucleosome. Nucleosomes wrap and compact DNA into chromatin, limiting DNA accessibility to the cellular machineries which require DNA as a template. Histones thereby play a central role in transcription regulation, DNA repair, DNA replication and chromosomal stability. DNA accessibility is regulated via a complex set of post-translational modifications of histones, also called histone code, and nucleosome remodeling.
Nuclear autoantigenic sperm protein (NASP, UniProt P49321). Required for DNA replication, normal cell cycle progression and cell proliferation. Forms a cytoplasmic complex with HSP90 and H1 linker histones and stimulates HSP90 ATPase activity. NASP and H1 histone are subsequently released from the complex and translocate to the nucleus where the histone is released for binding to DNA (By similarity).
Hsc70-interacting protein (ST13, UniProt P50502). One HIP oligomer binds the ATPase domains of at least two HSC70 molecules dependent on activation of the HSC70 ATPase by HSP40. Stabilizes the ADP state of HSC70 that has a high affinity for substrate protein. Through its own chaperone activity, it may contribute to the interaction of HSC70 with various target proteins (By similarity).

Enzyme or complex: ASF1-histone containing complex